Curated chemical-gene interactions, Comparative Toxicogenomics Database
Organism: Drosophila melanogaster

Effects on cell and tissue processes:
- the compound results in decreased determination of adult lifespan (PMID 31137639)

Compound: Tartrazine (MeSH D013645)
